VISFATIN signalling
Organism: Homo sapiens
Source: CellChatDB v2

Ligand -> receptor pairs (+ joins subunits):
1. NAMPT -> ITGA5+ITGB1 (secreted signaling; PMID 28490838)

Ligand-side genes: NAMPT (Nicotinamide phosphoribosyltransferase)
Receptor genes: ITGA5 (Integrin alpha-5); ITGB1 (Integrin beta-1)